(3Z)-decenoyl-CoA = (2E)-decenoyl-CoA
Rhea reaction RHEA:77195

Left side:
- (3Z)-decenoyl-CoA [cis-dec-3-enoyl-CoA(4−)]: CHEBI:195601; formula C31H48N7O17P3S, charge -4; SMILES CCCCCC/C=C\CC(=O)SCCNC(=O)CCNC(=O)[C@H](O)C(C)(C)COP(=O)([O-])OP(=O)([O-])OC[C@H]1O[C@@H](n2cnc3c(N)ncnc32)[C@H](O)[C@@H]1OP(=O)([O-])[O-]
Right side:
- (2E)-decenoyl-CoA [trans-dec-2-enoyl-CoA(4−)]: CHEBI:61406; formula C31H48N7O17P3S, charge -4; SMILES CCCCCCC/C=C/C(=O)SCCNC(=O)CCNC(=O)[C@H](O)C(C)(C)COP(=O)([O-])OP(=O)([O-])OC[C@H]1O[C@@H](n2cnc3c(N)ncnc32)[C@H](O)[C@@H]1OP(=O)([O-])[O-]
Reaction SMILES (left to right): CCCCCC/C=C\CC(=O)SCCNC(=O)CCNC(=O)[C@H](O)C(C)(C)COP(=O)([O-])OP(=O)([O-])OC[C@H]1O[C@@H](N2C=NC3=C2N=CN=C3N)[C@H](O)[C@@H]1OP(=O)([O-])[O-]>>CCCCCCC/C=C/C(=O)SCCNC(=O)CCNC(=O)[C@H](O)C(C)(C)COP(=O)([O-])OP(=O)([O-])OC[C@H]1O[C@@H](N2C=NC3=C(N)N=CN=C32)[C@H](O)[C@@H]1OP(=O)([O-])[O-]
Status: approved, chemically balanced.
Gene Ontology function: GO:0004165 delta(3)-delta(2)-enoyl-CoA isomerase activity
Specific form of: a (3Z)-enoyl-CoA = a 4-saturated (2E)-enoyl-CoA (RHEA:45900)

Enzymes curated in Swiss-Prot (6 proteins, 3 organisms):
- Homo sapiens (Human): ECI2, Enoyl-CoA delta isomerase 2 (O75521; physiological direction left-to-right; curator inference; PMID:10419495, PMID:25515061); ECI1, Enoyl-CoA delta isomerase 1, mitochondrial (P42126; physiological direction left-to-right; curator inference; PMID:26474213, PMID:7818490)
- Mus musculus (Mouse): Eci1, Enoyl-CoA delta isomerase 1, mitochondrial (P42125; physiological direction left-to-right; by similarity); Eci2, Enoyl-CoA delta isomerase 2 (Q9WUR2; physiological direction left-to-right; by similarity)
- Rattus norvegicus (Rat): Eci1, Enoyl-CoA delta isomerase 1, mitochondrial (P23965; physiological direction left-to-right; curator inference; PMID:11781327); Eci2, Enoyl-CoA delta isomerase 2 (Q5XIC0; physiological direction left-to-right; by similarity)

Literature: PMID:11781327
